# 4,5-unsaturated pyranuronate lyase (ring-opening)
KEGG reaction R13196

Equation
4-Deoxy-L-threo-hex-4-enopyranuronate <=> 5-Dehydro-4-deoxy-D-glucuronate

Compounds
5-Dehydro-4-deoxy-D-glucuronate (C04053, C6H8O6)
4-Deoxy-L-threo-hex-4-enopyranuronate (C22712, C6H8O6)

Pathways
Pentose and glucuronate interconversions (map00040)
Metabolic pathways (map01100)

Enzymes
unsaturated pyranuronate lyase (EC 4.2.99.25)

Orthologs
unsaturated pyranuronate lyase (kdgF, K26933)

Cross-references
RHEA: 76578
